Levallorphan
Rattus norvegicus, Comparative Toxicogenomics Database, MeSH D007977

Levallorphan binds to protein:
- Oprd1, Oprk1, Oprm1 (PMID 7562497)

Levallorphan results in decreased activity of protein:
- Ache (PMID 8961166)

Interactions in context:
- [Levallorphan binds to OPRD1 protein] which results in decreased uptake of Norepinephrine (PMID 7562497)
- [Levallorphan binds to OPRD1 protein] which results in decreased uptake of Serotonin (PMID 7562497)
- [Levallorphan binds to OPRK1 protein] which results in decreased uptake of Norepinephrine (PMID 7562497)
- [Levallorphan binds to OPRK1 protein] which results in decreased uptake of Serotonin (PMID 7562497)
- [Levallorphan binds to OPRM1 protein] which results in decreased uptake of Norepinephrine (PMID 7562497)
- [Levallorphan binds to OPRM1 protein] which results in decreased uptake of Serotonin (PMID 7562497)
